MNXR181149: alcohol dehydrogenase [NAD(P)+]

Reaction: NADH + H(+) + Phellandral = (1R,2S,4S)-neoisodihydrocarveol + NAD(+)
Mass and charge balanced.
EC numbers: 1.1.1.71 (alcohol dehydrogenase [NAD(P)(+)])

The same reaction in each source database:
- ModelSEED rxn35813 (alcohol dehydrogenase [NAD(P)+]; ALCOHOL-DEHYDROGENASE-NADP+-RXN.c.metaexp.CPD-10033_CPD-12467_NAD_NADH; alcohol dehydrogenase [NAD(P)]; alcohol:NAD(P)+ oxidoreductase; aldehyde reductase (NADPH/NADH); retinal reductase): NAD + (1R,2S,4S)- Neoiso-dihydrocarveol = NADH + H+ + 4-isopropylcyclohexenecarbaldehyde
